Brigatinib (JAN/USAN)
KEGG drug D10866
Also called: Alunbrig (TN)

[Properties]
  Formula: C29H39ClN7O2P
  Exact mass: 583.2591
  Mol weight: 584.09

[Efficacy]
  Antineoplastic, Anaplastic lymphoma kinase (ALK) inhibitor

[Diseases]
  Non-small cell lung cancer (ALK positive)

[Targets]
  EML4-ALK [HSA_VAR:238v1]

[Pathways of the targets]
  Pathways in cancer (hsa05200)
  Non-small cell lung cancer (hsa05223)

[Metabolism]
  Enzyme: CYP3A4

[Class]
  Antineoplastic
  DG01918  Tyrosine kinase inhibitor
  DG03136  ALK inhibitor
  Metabolizing enzyme substrate
  DG01633  CYP3A/CYP3A4 substrate
  DG02913  CYP3A4 substrate

[Classification]
  Anatomical Therapeutic Chemical (ATC) classification > L ANTINEOPLASTIC AND IMMUNOMODULATING AGENTS > L01 ANTINEOPLASTIC AGENTS > L01E PROTEIN KINASE INHIBITORS > L01ED Anaplastic lymphoma kinase (ALK) inhibitors > L01ED04 Brigatinib
  USP drug classification > Antineoplastics > Molecular Target Inhibitors > Multitargeted Kinase Inhibitors, ALK > Brigatinib
  Therapeutic category of drugs in Japan > 4  Agents affecting cellular function > 42  Antineoplastics > 429  Miscellaneous > 4291  Other Antitumors
  Drug groups > Antineoplastic > DG01918  Tyrosine kinase inhibitor > DG03136  ALK inhibitor
  Drug groups > Metabolizing enzyme substrate > DG01633  CYP3A/CYP3A4 substrate > DG02913  CYP3A4 substrate
  Drug classes > Antineoplastic > DG03136  ALK inhibitor
  Target-based classification of drugs > Protein kinases > Receptor tyrosine kinases (RTK) > ALK family > EML4-ALK [HSA_VAR:238v1]
  New drug approvals in the USA [br08319.html] > New molecular entities and new therapeutic biological products
  New drug approvals in Europe [br08329.html] > European public assessment reports (EPAR) authorised medicine
  New drug approvals in Japan [br08318.html] > Drugs with new active ingredients
  New drug approvals in the USA, Europe and Japan [br08328.html] > Approval dates by FDA, EMA and PMDA
  Drug metabolizing enzymes and transporters [br08309.html] > Drug metabolizing enzymes
  Pharmacogenomic biomarkers [br08341.html] > Somatic variations in targeted cancer therapies

[Comment]
  Therapeutic category: 4291
  ATC code: L01ED04
  Product: D10866<JP/US>

[Cross-references]
  CAS: 1197953-54-0
  PubChem: 319902666
  ChEBI: 232810
  PDB-CCD: 6GY[PDBj]
